Pathway figure: Zfra in the mitochondrial pathway of apoptosis
Paper: Zfra is a small wizard in the mitochondrial apoptosis. Subhan Dudekula, et al. Aging (Albany NY). 2010 Dec;2(12):1023-1029. PMC3034171, F1
Automatic matches of the figure's words to Homo sapiens gene names (unchecked): MMP28, MMP3, MMP23B, MMP2, MMP20, MMP21, MMP8, MMP1, MMP16, MMP15, MMP7, BCL2, MMP19, MMP10, MMP24, MMP9, MMP11, MMP14, MMP13, MMP25, MMP17, THRB, MMP12, MMP27, WWOX, THRA

Caption: UV light induces Zfra phosphorylation (pZfra) at Ser8 and translocation to the nuclei (Route 1). Zfra rapidly undergoes de-phosphorylation and degradation in the nuclei []. However, in response to stimuli for the mitochondrial pathway of apoptosis, Zfra becomes Ser8-phosphorylated and relocates, along with p53 and WOX1, to the mitochondria. Ectopic Zfra significantly downregulates Bcl-2 and Bcl-xL (Route 2), blocks cytochrome c release by interacting with voltage-dependent anion channel (VDAC) (Route 3), and yet induces dissipation of mitochondrial membrane potential []. Alternatively, Zfra probably interacts with cytochrome c to block its release from the mitochondria. Zfra binds and blocks the apoptotic function of WOX1 (Route 4). Overexpressed WOX1 induces cytochrome c release (Route 5) []. By the same token, Zfra blocks apoptotic function of p53 in the mitochondria.
